Organism: Homo sapiens

Regulation collected from pathway and interaction resources:
Signalling regulators without a cited paper, each activates [this gene product]: TGFB1 [Wang]
AR (Androgen receptor) regulates transcription of [this gene product] [HTRIdb; PMID 20610535]

Intercellular roles and location: ecm, ecm regulator, extracellular, receptor, secreted, secreted enzyme, secreted peptidase

Target: ADAMTS16
Identifier: Q8TE57
Protein name: A disintegrin and metalloproteinase with thrombospondin motifs 16